iECBD_1354: Exchange
Organism: Escherichia coli 'BL21-Gold(DE3)pLysS AG'
5 reactions and 5 genes.

1. Glutathione peridoxase, EC 1.11.1.9
   2 Reduced glutathione + Hydrogen peroxide -> Oxidized glutathione + 2 H2O  (cytosol)
   Genes: ECBD_1935
   Rhea 16833, 16836; KEGG R00274; MetaNetX MNXR100446

2. O-acetyl-L-serine sulfhydrylase, EC 2.5.1.47
   O-Acetyl-L-serine + Thiosulfate -> Acetate + S-Sulfo-L-cysteine  (cytosol)
   Genes: ECBD_1260
   Rhea 30891, 30893; KEGG R03132; MetaNetX MNXR95415

3. 2-hydroxyhepta-2,4-diene-1,7-dioate isomerase
   2-Hydroxyhepta-2-4-dienedioate <-> 2-Oxohept-3-ene-1,7-dioate  (cytosol)
   Genes: ECBD_3666
   MetaNetX MNXR143163

4. Agmatine/putrescine antiporter (periplasm)
   Agmatine [periplasm] + Putrescine [cytosol] <-> Agmatine [cytosol] + Putrescine [periplasm]
   Genes: ECBD_3086
   MetaNetX MNXR95553

5. Diguanylate cyclase
   2 GTP -> Cyclic diguanosine monophosphate + 2 Diphosphate  (cytosol)
   Genes: lsrD
   MetaNetX MNXR97353

Genes: ECBD_1935, ECBD_1260, ECBD_3666, ECBD_3086, lsrD